ubiquinone-10 + trans-4-hydroxy-L-proline = (3R,5S)-1-pyrroline-3-hydroxy-5-carboxylate + ubiquinol-10 + H(+)
Rhea reaction RHEA:52516

Left side:
- ubiquinone-10 [coenzyme Q10]: CHEBI:46245; formula C59H90O4, charge 0; SMILES COC1=C(OC)C(=O)C(C/C=C(\C)CC/C=C(\C)CC/C=C(\C)CC/C=C(\C)CC/C=C(\C)CC/C=C(\C)CC/C=C(\C)CC/C=C(\C)CC/C=C(\C)CCC=C(C)C)=C(C)C1=O
- trans-4-hydroxy-L-proline [trans-4-hydroxy-L-proline zwitterion]: CHEBI:58375; formula C5H9NO3, charge 0; SMILES O=C([O-])[C@@H]1C[C@@H](O)C[NH2+]1
Right side:
- (3R,5S)-1-pyrroline-3-hydroxy-5-carboxylate: CHEBI:62612; formula C5H6NO3, charge -1; SMILES O=C([O-])[C@@H]1C[C@@H](O)C=N1
- ubiquinol-10: CHEBI:64183; formula C59H92O4, charge 0; SMILES COc1c(O)c(C)c(C/C=C(\C)CC/C=C(\C)CC/C=C(\C)CC/C=C(\C)CC/C=C(\C)CC/C=C(\C)CC/C=C(\C)CC/C=C(\C)CC/C=C(\C)CCC=C(C)C)c(O)c1OC
- H(+) [hydron]: CHEBI:15378; formula H, charge 1; SMILES [H+]
Reaction SMILES (left to right): COC1=C(OC)C(=O)C(C/C=C(\C)CC/C=C(\C)CC/C=C(\C)CC/C=C(\C)CC/C=C(\C)CC/C=C(\C)CC/C=C(\C)CC/C=C(\C)CC/C=C(\C)CCC=C(C)C)=C(C)C1=O.O=C([O-])[C@@H]1C[C@@H](O)C[NH2+]1>>O=C([O-])[C@@H]1C[C@@H](O)C=N1.COC1=C(O)C(C)=C(C/C=C(\C)CC/C=C(\C)CC/C=C(\C)CC/C=C(\C)CC/C=C(\C)CC/C=C(\C)CC/C=C(\C)CC/C=C(\C)CC/C=C(\C)CCC=C(C)C)C(O)=C1OC.[H+]
Status: approved, chemically balanced.
Specific form of: trans-4-hydroxy-L-proline + a quinone = (3R,5S)-1-pyrroline-3-hydroxy-5-carboxylate + a quinol + H(+) (RHEA:52512)

Enzymes curated in Swiss-Prot (5 proteins, 5 organisms):
- Bos taurus (Bovine): PRODH2, Hydroxyproline dehydrogenase (A6QQ74; physiological direction left-to-right; by similarity)
- Homo sapiens (Human): PRODH2, Hydroxyproline dehydrogenase (Q9UF12; physiological direction left-to-right; curator inference; PMID:25697095, PMID:27139199)
- Mus musculus (Mouse): Prodh2, Hydroxyproline dehydrogenase (Q8VCZ9; physiological direction left-to-right; by similarity)
- Rattus norvegicus (Rat): Prodh2, Hydroxyproline dehydrogenase (Q2V057; physiological direction left-to-right; by similarity)
- Xenopus laevis (African clawed frog): prodh2, Hydroxyproline dehydrogenase (Q6PAY6; physiological direction left-to-right; by similarity)

Literature: PMID:25697095
